SynGO synapse annotation of Tiam1
Organism: Rattus norvegicus
Type: Gene Ontology causal activity model
Rationale: Fig.3: "NMDA Receptor Stimulation Induces Tiam1 Phosphorylation and Rac1 Activation" Fig.5: "Reduced Tiam1 Expression Results in Decreased Spine and Synapse Density" Fig.6: "Effect of Overexpression of Tiam1 Mutants on Spine Density" Fig.7: "Tiam1 Is Required for NMDA Receptor-Dependent Spine Growth and Intracellular Signaling" "Tiam1 antibodies were purchased (Santa Cruz) or generated by immunizing rabbits with GST-Tiam1 PDZ (aa 840-1025). Specificity of the Tiam1 antibodies was tested with peptide competition experiments (data not shown) and confirmed with RNAi (Figures 4A and 7B)." 11/12/2017 Pim - The effect of Tiam1 as a regulator of actin modifications is inferred (by me and the authors) based on the known role of Tiam1 as a Rac1 GEF, the known role of Rac1 in synaptic actin dynamics, the effect of Tiam1 perturbation on Rac1 activation in cultured neurons (Fig.3), and the effect of Tiam1 perturbation on dendritic spine parameters.. Experimental description: "Hippocampal and cortical neurons were prepared from E18 Long-Evans rat embryos (Charles River) as described (Xia et al., 1996)"

Annotated activities:
1. activity of Tiam1 [PMID 15721239]
   part of: regulation of postsynapse organization (occurs in glutamatergic synapse (part of cerebral cortex)) [PMID 15721239]

Gene products: Tiam1